Compound: Chrysanthemoyl-CoA
KEGG compound C23144
Also called: (1R,3R)-Chrysanthemoyl-CoA

Properties
- Formula: C31H50N7O17P3S
- Exact mass: 917.2197
- Mol weight: 917.75

Reactions
- Chrysanthemic acid <=> Chrysanthemoyl-CoA (R13657)
- Pyrethrolone + Chrysanthemoyl-CoA <=> Pyrethrin I (R13663)
- (Z,S)-Jasmolone + Chrysanthemoyl-CoA <=> Jasmolin I (R13664)
- (Z,S)-Cinerolone + Chrysanthemoyl-CoA <=> Cinerin I (R13665)

Pathways
- alpha-Linolenic acid metabolism (map00592)
- Biosynthesis of secondary metabolites (map01110)
